# Ridentin
KEGG compound C09540

## Properties
* Formula: C15H20O4
* Exact mass: 264.1362
* Mol weight: 264.32

## Classification
* Phytochemical compounds > Terpenoids > Sesquiterpenoids (C15) > Germacrenes

## Cross-references
* CAS: 28148-84-7
* PubChem: 11731
* ChEBI: 8856
* KNApSAcK: C00003361
* J-GLOBAL: J17.316I
